Pathway figure: DEVELOMENT AND NEUROGENIC POTENTIAL OF MÜLLER GLIAL CELLS IN THE VERTEBRATE RETINA
Paper: DEVELOMENT AND NEUROGENIC POTENTIAL OF MÜLLER GLIAL CELLS IN THE VERTEBRATE RETINA. Ashutosh P. Jadhav, et al. Prog Retin Eye Res. ;28(4):249-262. PMC3233204, F4
Text mining of the figure suggests these Homo sapiens genes: RAX, EGF, CCND3
Text mining of the figure suggests these Mus musculus genes: Rax, Egf, Ccnd3

Caption: Retinal progenitor cells (RPC) express characteristic genes including Rax, Pax6, and Chx10, and appear to remain proliferative and undifferentiated, at least partially, under the influence of Notch activity. Early during development, a subset of progenitor cells downregulate Notch activity, exit cell cycle and give rise to early born neurons, including retinal ganglion cells, cone photoreceptor cells, amacrine cells and horizontal cells. Under the influence of Notch, Rax, Chx10 and other progenitor genes, a fraction of the RPCs remain undifferentiated and reach a later stage of development during which both neurogenesis and gliogenesis is possible. The late RPCs downregulate Notch activity, exit cell cycle and are then able to commit to a neuronal or glial fate. High levels of positive bHLHs favor the neuronal fate. A reinitiation of the Notch pathway and concomitant upregulation of negative bHLHs favors the glial fate. Other pro-gliogenic factors, such as p27, Sox9, and EGF signaling, are most likely also involved. Neuronal insult in the form of injury, disease or hypoxia, leads to various changes including increased permeability of the blood retinal barrier and subsequent release of inflammatory mediators. These factors trigger glial activation, which initially manifests as a downregulation of the Kir channel activity. During this phase, proliferation is not observed. Decreased Kir channel activity along with activation of the BK channel characterizes proliferative gliosis. Downregulation of p27 appears to be the initial molecular alteration leading to cell cycle re-entry. At this time, intermediate filaments such as vimentin and GFAP are upregulated. Subsequent downregulation of cyclin D3 appears to limit the number of cell cycles that Müller glia undergo. Production of neurons might occur in only a subset of Müller glia, using signals that might be distinct from those that induce gliogenesis.
